RHEA:23788: [citrate (pro-3S)-lyase] ligase

Enzyme classification: EC 6.2.1.22, [citrate (pro-3S)-lyase] ligase
Equation: holo-[citrate lyase ACP] + acetate + ATP = acetyl-[citrate lyase ACP] + AMP + diphosphate
Left side:
- holo-[citrate lyase ACP]: GENERIC:10158; reactive part O-[2'-(5-phosphoribosyl)-3'-dephospho-CoA]-L-serine residue (CHEBI:82683)
- acetate: CHEBI:30089; formula C2H3O2, charge -1; SMILES CC(=O)[O-]
- ATP [ATP(4−)]: CHEBI:30616; formula C10H12N5O13P3, charge -4; SMILES Nc1ncnc2c1ncn2[C@@H]1O[C@H](COP(=O)([O-])OP(=O)([O-])OP(=O)([O-])[O-])[C@@H](O)[C@H]1O
Right side:
- acetyl-[citrate lyase ACP]: GENERIC:13710; reactive part S-acetyl-O-[2'-(5-phosphoribosyl)-3'-dephospho-CoA]-L-serine(3-) residue (CHEBI:137976)
- AMP [adenosine 5'-monophosphate(2−)]: CHEBI:456215; formula C10H12N5O7P, charge -2; SMILES Nc1ncnc2c1ncn2[C@@H]1O[C@H](COP(=O)([O-])[O-])[C@@H](O)[C@H]1O
- diphosphate [diphosphate(3−)]: CHEBI:33019; formula HO7P2, charge -3; SMILES O=P([O-])([O-])OP(=O)([O-])O
Reaction SMILES (left to right): *N[C@@H](COP(=O)([O-])OC[C@H]1O[C@H](O[C@@H]2[C@H](O)[C@@H](COP(=O)([O-])OP(=O)([O-])OCC(C)(C)[C@@H](O)C(=O)NCCC(=O)NCCS)O[C@H]2N2C=NC3=C2N=CN=C3N)[C@H](O)[C@@H]1O)C(*)=O.CC(=O)[O-].NC1=NC=NC2=C1N=CN2[C@@H]1O[C@H](COP(=O)([O-])OP(=O)([O-])OP(=O)([O-])[O-])[C@@H](O)[C@H]1O>>*N[C@@H](COP(=O)([O-])OC[C@H]1O[C@H](O[C@@H]2[C@H](O)[C@@H](COP(=O)([O-])OP(=O)([O-])OCC(C)(C)[C@@H](O)C(=O)NCCC(=O)NCCSC(C)=O)O[C@H]2N2C=NC3=C2N=CN=C3N)[C@H](O)[C@@H]1O)C(*)=O.NC1=NC=NC2=C1N=CN2[C@@H]1O[C@H](COP(=O)([O-])[O-])[C@@H](O)[C@H]1O.O=P([O-])([O-])OP(=O)([O-])O
Status: approved, chemically balanced.
Gene Ontology function: GO:0008771 [citrate (pro-3S)-lyase] ligase activity
Cross-references: EcoCyc CITC-RXN; MetaCyc CITC-RXN; KEGG R04449

Enzymes curated in Swiss-Prot (4 proteins, 4 organisms):
- Escherichia coli (strain K12): citC, [Citrate [pro-3S]-lyase] ligase (P77390)
- Haemophilus influenzae (strain ATCC 51907 / DSM 11121 / KW20 / Rd): citC, [Citrate [pro-3S]-lyase] ligase (P44462)
- Klebsiella pneumoniae: citC, [Citrate [pro-3S]-lyase] ligase (P45410)
- Leuconostoc mesenteroides subsp. cremoris: citC, [Citrate [pro-3S]-lyase] ligase (O53076)

Literature: PMID:4365579, PMID:3935436, PMID:3994485, PMID:7128585
